Wnt/Beta-catenin signaling by miRNAs
MicroRNAs target the Wnt/β-catenin signaling pathway to regulate epithelial-mesenchymal transition in cancer. Yuhe Lei, et al. Oncol Rep. 2020 Oct;44(4):1299-1313. PMC7448411, F1

Regulation of Wnt/β-catenin signaling by miRNAs. Left panel: miRNAs targeting inactive Wnt/β-catenin signaling to initiate EMT. In the absence of Wnt ligands, β-catenin is phosphorylated by GSK3β by forming a destruction complex with Axin, APC, CKIα and GSK3β, forming β-catenin degradation by ubiquitin. MiRNAs facilitate EMT by targeting Wnt/β-catenin suppressors. Right panel: miRNAs targeting activated Wnt/β-catenin signaling to inhibit EMT. When receptors received Wnt ligands, the phosphorylation of β-catenin by GSK3β was inhibited, followed by β-catenin disassembly from the destruction complex and accumulation in cytoplasm. Then, β-catenin translocated to the nucleus and formed a complex with TCF/LEF, which promoted transcription of Wnt target genes such as Twist and Snail, thus facilitating EMT. MiRNAs block EMT by targeting various components of the Wnt/β-catenin signaling pathway.

Automatic matches of the figure's words to Homo sapiens gene names (unchecked): SFRP1, LRP6, LRP5, GSK3B, APC, FRAT1, STAT3, MIR1246, LHX2, YWHAZ, MITF, MIR708, CDH2, ZEB1
Automatic matches of the figure's words to Mus musculus gene names (unchecked): Sfrp1, Wnt1, Lrp6, Lrp5, Gsk3b, Apc, Frat1, Stat3, Lhx2, Ywhaz, Mitf, Mir708, Cdh2
